Cytochrome o ubiquinol oxidase protein cyoD (cyoD, PA1320); also called Ubiquinol oxidase chain D

Organism: Pseudomonas aeruginosa PAO1
Location: Cell inner membrane; Multi-pass membrane protein
General function: Involved in cytochrome o ubiquinol oxidase activity
Specific function: Cytochrome o terminal oxidase complex is the component of the aerobic respiratory chain of E.coli that predominates when cells are grown at high aeration

Reactions
Hydrogen ion + Oxygen + Ubiquinols => Water + Ubiquinones + Hydrogen ion

Pathways
Oxidative phosphorylation (PW000919)

Metabolites
Hydrogen ion; Oxygen; Ubiquinol-1; Ubiquinol-8; Ubiquinone-1; Ubiquinone-8; Water

Gene Ontology
Component: cell part; integral to membrane; intrinsic to membrane; membrane part
Function: catalytic activity; cytochrome o ubiquinol oxidase activity; heme-copper terminal oxidase activity; oxidoreductase activity
Process: electron transport coupled proton transport; energy coupled proton transport, against electrochemical gradient; establishment of localization; hydrogen transport; proton transport; transport